IdeR - Clostridia-3
Clostridia-3, RegPrecise 3

Biological process: Iron homeostasis
Effector: Iron ion, (Fe2+)
Regulator family: DtxR
Regulator type: Transcription factor
Regulation mode: repressor
Genomes: Dorea formicigenerans ATCC 27755 (2 genes); Dorea longicatena DSM 13814 (12 genes); Clostridium scindens ATCC 35704 (10 genes); Ruminococcus gnavus ATCC 29149 (14 genes); Clostridium bolteae ATCC BAA-613 (14 genes); Ruminococcus lactaris ATCC 29176 (12 genes); Bryantella formatexigens DSM 14469 (13 genes); Bacteroides pectinophilus ATCC 43243 (8 genes); Clostridium nexile DSM 1787 (15 genes); Eubacterium rectale ATCC 33656 (9 genes); Eubacterium eligens ATCC 27750 (11 genes); Roseburia intestinalis L1-82 (8 genes); Blautia hansenii DSM 20583 (6 genes); Clostridiales bacterium 1_7_47_FAA (17 genes)
Most common sites: GCAGTTAGGATACCATAACTTT, GTGGTTAGATTAAGCTAACCCA, AACGTTAGCATATACTAACTAT, ATAGTTAGTATATGCTAACGTT, AAAGATATGATATGCTGACGAT, ATAGTTAGAATAATCTAACTAT

Regulated gene orthologs, most conserved first:
- feoB (Ferrous iron transport protein B): 13 of 14 genomes (DORLON_00348, CLOSCI_00924, RUMGNA_03676, CLOBOL_05594, RUMLAC_01081, BRYFOR_03560, BACPEC_02637, CLONEX_01965, EUBREC_1583, EUBELI_00574, ROSINTL182_04347, BLAHAN_00186, Cbac1_010100004967)
- feoA (Ferrous iron transport protein A): 11 of 14 genomes (DORLON_00347, RUMGNA_03677, CLOBOL_00282, RUMLAC_01080, BRYFOR_03559, BACPEC_02636, CLONEX_01966, EUBREC_1582, EUBELI_00573, ROSINTL182_04349, Cbac1_010100004972)
- fur (Transcriptional regulator for iron transport and metabolism, Fur family): 10 of 14 genomes (CLOSCI_00922, RUMGNA_03679, CLOBOL_05592, RUMLAC_01085, BACPEC_02639, CLONEX_01963, EUBREC_1585, EUBELI_00576, ROSINTL182_04345, Cbac1_010100015165)
- COG2217 (Cation transporting ATPase): 9 of 14 genomes (DORLON_00354, CLOSCI_00920, CLOBOL_00279, RUMLAC_01087, BRYFOR_00503, CLONEX_01961, EUBREC_1234, EUBELI_00578, Cbac1_010100004947)
- ideR (Predicted iron-dependent repressor, DtxR family): 9 of 14 genomes (DORLON_00345, CLOSCI_00926, RUMGNA_03680, CLOBOL_00284, RUMLAC_02635, BACPEC_02631, CLONEX_01968, EUBREC_2328, Cbac1_010100022172)
- eno (Enolase (EC 4.2.1.11)): 8 of 14 genomes (DORLON_00359, RUMGNA_03923, RUMLAC_01886, BRYFOR_03081, EUBREC_2823, EUBELI_01395, ROSINTL182_03016, Cbac1_010100004917)
- PF10087 (Uncharacterized protein conserved in bacteria): 8 of 14 genomes (DORLON_00403, CLOSCI_00927, RUMGNA_03652, RUMLAC_01088, BRYFOR_01110, EUBELI_00569, BLAHAN_03143, Cbac1_010100005502)
- COG0716 (Flavodoxins): 7 of 14 genomes (CLOSCI_00928, BRYFOR_01112, BACPEC_02121, CLONEX_01941, EUBELI_00571, ROSINTL182_04596, Cbac1_010100027064)
- COG1132 (ABC-type multidrug transport system, ATPase and permease components): 3 of 14 genomes (DORFOR_03080, BRYFOR_00595, Cbac1_010100028374)
- COG1132-2 (ABC-type multidrug transport system, ATPase and permease components): 3 of 14 genomes (DORFOR_03079, BRYFOR_00594, Cbac1_010100028379)
- PF05031 (Iron transport-associated domain): 2 of 14 genomes (RUMGNA_02768, CLONEX_02589)
- PF11545 (Cell surface heme-binding protein Shp): 2 of 14 genomes (RUMGNA_02769, CLONEX_02590)
- COG0614 (ABC-type Fe3+-hydroxamate transport system, periplasmic component): 2 of 14 genomes (RUMGNA_02770, CLONEX_02591)
- COG0609 (ABC-type Fe3+-siderophore transport system, permease component): 2 of 14 genomes (RUMGNA_02771, CLONEX_02592)
- COG1120 (ABC-type Fe3+-siderophores transport systems, ATPase components): 2 of 14 genomes (RUMGNA_02772, CLONEX_02593)
- COG0426 (flavodoxin): 2 of 14 genomes (CLOBOL_00460, Cbac1_010100025382)
- PF00881 (Putative nitroreductase): 2 of 14 genomes (CLOBOL_01421, Cbac1_010100022167)
